MNXR196769: reaction in the MetaNetX namespace

Reaction: 5-dehydro-L-gluconate (MNXM114460) + H(+) (MNXM1) = 3-dehydro-scyllo-inosose (MNXM1368216) + H2O (WATER)
Mass and charge balanced.
Compounds:
- 5-dehydro-L-gluconate (MNXM114460; chebi:137108), C6H9O7, charge -1, SMILES O=C([O-])[C@@H](O)[C@H](O)[C@@H](O)C(=O)CO
- H(+) (MNXM1; mnx:PROTON), H, charge 1, SMILES [H+]
- 3-dehydro-scyllo-inosose (MNXM1368216; chebi:137015), C6H8O6, charge 0, SMILES O=C1[C@H](O)C(=O)[C@H](O)[C@@H](O)[C@@H]1O
- H2O (WATER; mnx:WATER), H2O, charge 0, SMILES [H]O[H]
EC numbers: 3.7.1.-

The same reaction in each source database:
- KEGG R11771: 3-Dehydro-scyllo-inosose + H2O <=> 5-Dehydro-L-gluconate
- MetaCyc RXN-14359: 3-dehydro scyllo-inosose + H2O => 5-dehydro-L-gluconate + H+
- Rhea 53288: 3-dehydro-scyllo-inosose + H2O = 5-dehydro-L-gluconate + H(+)
